# 30S proteasome complex
Organism: Homo sapiens
Complex Portal accession: CPX-9086
Assembly: Hetero 56-mer

Multi-enzyme complex that functions as the primary degradation machinery for the selective turnover of surplus or damaged proteins within the cell. Proteins targeted for degradation are covalently labelled with polyubiquitin chains which are recognized and removed by the proteasome. The core contains the protease active sites (chymotrypsin-like, trypsin-like and peptidylglutamyl-peptide hydrolysing) that perform the proteolysis reactions in an internal chamber. The regulatory particles act as a discriminating gateway for potential substrates. This complex is composed of the 20S Proteasome (CPX-8806) and two 19S regulatory particles. The 19S regulatory particle (CPX-8964) is the major activator that allows the 20S Proteasome to degrade almost any protein tagged with the small protein modifier ubiquitin. The 19S recognises and deubiquitinates substrates as they enter the 20S catalytic core, thereby enabling protein degradation and maintaining cellular protein homeostasis. Attachment of the 19S to one end of the 20S forms the 26S proteasome (single-capped, CPX-5993), and two ends, the 30S Proteasome (double-capped, this complex). While both 19S regulatory particles can engage with a protein substrate and be functional, it is thought that the proteasome function is more efficient if the opposite side to substrate entry side serves for peptide exit. Thus, concurrent functionality of both 19S particles may be mutually exclusive and the 30S Proteasome may function most efficiently as a single capped 26S Proteasome. Dysregulated proteasome function has been implicated, as a primary cause or a secondary consequence, in the pathogenesis of a broad array of neurodegenerative diseases, including Alzheimer’s, Parkinson’s, and Huntington’s diseases.

Properties: The 20S catalytic core component of this complex is composed of 28 subunits, arranged in four stacked heptameric rings (alpha 1-7 - beta 1-7 - beta 1-7 - alpha 1-7), the 700-kDa hollow cylindrical structure's catalytic active sites are encapsulated within its inner chamber ensuring that only proteins without tightly folded 3D structures pass through the narrow aqueous pore to enter the inner chamber for degradation. The outer two rings of the eukaryotic 20S proeasome are identical and comprised of seven distinct alpha subunits of which alpha-2, 3 and 4 act as the gate at the centre of the ring that determines the rate of substrate entry and exit to and from the proteolytic core, as well as the mean length of the peptide products. The inner two rings, also identical are comprised of seven distinct beta subunits. The alpha subunits are pseudoenzymes homologous to the beta subunits and are assembled with their N-termini adjacent to the beta subunits. The alpha subunits are structural while the beta are catalytic. Three of the seven beta rings are responsible for the proteasome's proteolytic activities, with the beta-1 subunit displaying caspase-like activity, the beta-2 trypsin-like activity and the beta-5 chymotrypsin-like activity. Pharmacological agents are capable of differential inhibition of the six proteolytic sites within the two juxtaposed beta subunit containing rings. The 19S regulatory particle component of this complex is divided into two subcomplexes, the lid and the base. The lid is composed of nine non-ATPase subunits (PSMD3, PSMD6-8, PSMD11-14 and SEM1), and the base, a ring of six different AAA+ family ATPases (PSMC1-6), as well as three ubiquitin receptors (PSMD2, PSMD4 and ADRM1). PSMD4 (P55036) acts as the hinge between the lid and base subcomplexes of the 19S, and is considered to be a factor that stabilizes the lid-base interaction and recognizes the ubiquitin chain. PSMD4 is also involved in the formation of the 26S and 30S proteasomes and acts as a hinge between the 20S Proteasome and the 19S regulatory particle. PSMD2, PSMD4 and ADRM1 bind to conjugated ubiquitin tags on a protein, while the three deubiquitinases, PSMD14, USP14 and UCHL5 remove ubiquitin modifications and facilitate degradation of the conjugated substrate, thereby enabling the 30S proteasome to degrade substrates in a highly regulated ubiquitin-dependent manner, ensuring its role as the major activator for intracellular proteolysis. PSMC1-6 constitute the molecular motor of the 30S Proteasome and use ATP-dependent motions to unfold and translocate protein substrates into the 20S proteolytic core.

Gene Ontology: proteasome complex (GO:0000502); threonine-type endopeptidase activity (GO:0004298); proteasome-mediated ubiquitin-dependent protein catabolic process (GO:0043161); proteasomal protein catabolic process (GO:0010498); synaptic vesicle (GO:0008021)

Components:
PSMD11 (26S proteasome non-ATPase regulatory subunit 11, UniProt O00231), 2 copies
PSMD12 (26S proteasome non-ATPase regulatory subunit 12, UniProt O00232), 2 copies
PSMD14 (Ubiquitin C-terminal hydrolase PSMD14, UniProt O00487), 2 copies
PSMA7 (Proteasome subunit alpha type-7, UniProt O14818), 2 copies
PSMD3 (26S proteasome non-ATPase regulatory subunit 3, UniProt O43242), 4 copies
PSMC3 (26S proteasome regulatory subunit 6A, UniProt P17980), 2 copies
PSMB1 (Proteasome subunit beta type-1, UniProt P20618), 2 copies
PSMA1 (Proteasome subunit alpha type-1, UniProt P25786), 2 copies
PSMA2 (Proteasome subunit alpha type-2, UniProt P25787), 2 copies
PSMA3 (Proteasome subunit alpha type-3, UniProt P25788), 2 copies
PSMA4 (Proteasome subunit alpha type-4, UniProt P25789), 2 copies
PSMA5 (Proteasome subunit alpha type-5, UniProt P28066), 2 copies
PSMB4 (Proteasome subunit beta type-4, UniProt P28070), 2 copies
PSMB6 (Proteasome subunit beta type-6, UniProt P28072), 2 copies
PSMB5 (Proteasome subunit beta type-5, UniProt P28074), 2 copies
PSMC2 (26S proteasome regulatory subunit 7, UniProt P35998), 2 copies
PSMC4 (26S proteasome regulatory subunit 6B, UniProt P43686), 2 copies
PSMD8 (26S proteasome non-ATPase regulatory subunit 8, UniProt P48556), 2 copies
PSMB3 (Proteasome subunit beta type-3, UniProt P49720), 2 copies
PSMB2 (Proteasome subunit beta type-2, UniProt P49721), 2 copies
PSMD7 (26S proteasome non-ATPase regulatory subunit 7, UniProt P51665), 2 copies
PSMD4 (26S proteasome non-ATPase regulatory subunit 4, UniProt P55036), 2 copies
SEM1 (26S proteasome complex subunit SEM1, UniProt P60896), 2 copies
PSMA6 (Proteasome subunit alpha type-6, UniProt P60900), 2 copies
PSMC1 (26S proteasome regulatory subunit 4, UniProt P62191), 2 copies
PSMC5 (26S proteasome regulatory subunit 8, UniProt P62195), 2 copies
PSMC6 (26S proteasome regulatory subunit 10B, UniProt P62333), 2 copies
PSMD2 (26S proteasome non-ATPase regulatory subunit 2, UniProt Q13200), 2 copies
PSMD6 (26S proteasome non-ATPase regulatory subunit 6, UniProt Q15008), 2 copies
ADRM1 (Proteasomal ubiquitin receptor ADRM1, UniProt Q16186), 2 copies
PSMB7 (Proteasome subunit beta type-7, UniProt Q99436), 2 copies
PSMD1 (26S proteasome non-ATPase regulatory subunit 1, UniProt Q99460), 2 copies
PSMD13 (26S proteasome non-ATPase regulatory subunit 13, UniProt Q9UNM6), 2 copies

EC: 3.4.25.1
Evidence: biological system reconstruction evidence based on inference from background scientific knowledge used in manual assertion (ECO:0005547)
References: PMID 33729481, PMID 37228199, PMID 35625547, PMID 37508510